# Basal body;Centriolar satellite;Primary cilium
Organism: Homo sapiens
Source: HPA subcellular, additional location

Members (3):
- CFAP52, PDIA6, PPARA